# TOP2A-TOP2B complex

Organism: Homo sapiens
Source: CORUM
Cell line: HeLa cells
Purification: coimmunoprecipitation; ion exchange chromatography
Reference: PMID 8710863

Eukaryotic DNA topoisomerase II is an abundant nuclear enzyme essential for DNA metabolic processes such as DNA replication, chromosome segregation, and chromosome condensation. Analyses show that up to 25% of the total topoisomerase 2B (TOP2B) population is involved in heterodimer formation (PMID: 9843432). Purification of the TOP2A-TOP2B complex is also found in PMID: 9843432 and PMID: 32128574.

Subunits (2):
- TOP2B (DNA topoisomerase II beta): DNA topoisomerase 2-beta; 1 copies
- TOP2A (DNA topoisomerase II alpha): DNA topoisomerase 2-alpha; 1 copies

Functions: DNA replication; chromosome organization
